MNXR151523: reaction in the MetaNetX namespace

Reaction: penicillin G + H2O = Substituted beta-amino acid
Not balanced or not checked.
Compounds:
- penicillin G (MNXM1812; chebi:51354), C16H17N2O4S, charge -1, SMILES CC1(C)S[C@@H]2[C@H](NC(=O)CC3=CC=CC=C3)C(=O)N2[C@H]1C(=O)[O-]
- H2O (WATER; mnx:WATER), H2O, charge 0, SMILES [H]O[H]
- Substituted beta-amino acid (MNXM740675; seedM:cpd12395)

The same reaction in each source database:
- ModelSEED rxn06650: Substituted beta-amino acid = H2O + Penicillin G
